Fenitrothion (part 3 of 3)
Rattus norvegicus, Comparative Toxicogenomics Database, MeSH D005278

- Plant Extracts inhibits the reaction [[Fenitrothion co-treated with Potassium Dichromate] results in increased lipid oxidation], in Testis (PMID 30578656)
- Plant Extracts inhibits the reaction [[[Fenitrothion co-treated with Potassium Dichromate] results in increased lipid oxidation] which results in increased abundance of Thiobarbituric Acid Reactive Substances], in Testis (PMID 30578656)
- Plant Extracts inhibits the reaction [Fenitrothion results in increased lipid oxidation], in Testis (PMID 30578656)
- Plant Extracts inhibits the reaction [[Fenitrothion results in increased lipid oxidation] which results in increased abundance of Thiobarbituric Acid Reactive Substances], in Testis (PMID 30578656)
- Resveratrol inhibits the reaction [[Fenitrothion affects lipid oxidation] which results in increased abundance of Malondialdehyde], in Heart (PMID 34968465)
- Fenitrothion affects male sex differentiation, in Nipples (PMID 17582585)
- Acetylcysteine inhibits the reaction [Fenitrothion results in increased negative regulation of eating behavior] (PMID 30639957, 31173782)
- Fenitrothion results in increased negative regulation of eating behavior (PMID 30639957, 31173782)
- Fenitrothion results in increased negative regulation of flagellated sperm motility, in Spermatozoa (PMID 29292090)
- Acetylcysteine inhibits the reaction [Fenitrothion results in increased negative regulation of glutathione peroxidase activity], in Brain (PMID 30639957)
- Acetylcysteine inhibits the reaction [Fenitrothion results in increased negative regulation of glutathione peroxidase activity], in Liver (PMID 30639957)
- Acetylcysteine inhibits the reaction [Fenitrothion results in increased negative regulation of glutathione peroxidase activity], in Kidney (PMID 30639957)
- Fenitrothion promotes the reaction [Potassium Dichromate results in increased negative regulation of glutathione peroxidase activity], in Testis (PMID 30578656)
- Fenitrothion results in increased negative regulation of glutathione peroxidase activity, in Testis (PMID 30578656)
- Fenitrothion results in increased negative regulation of glutathione peroxidase activity, in Brain (PMID 30639957)
- Fenitrothion results in increased negative regulation of glutathione peroxidase activity, in Liver (PMID 30639957)
- Fenitrothion results in increased negative regulation of glutathione peroxidase activity, in Kidney (PMID 30639957)
- Plant Extracts inhibits the reaction [Fenitrothion promotes the reaction [Potassium Dichromate results in increased negative regulation of glutathione peroxidase activity]], in Testis (PMID 30578656)
- Plant Extracts inhibits the reaction [Fenitrothion results in increased negative regulation of glutathione peroxidase activity], in Testis (PMID 30578656)
- Plant Extracts inhibits the reaction [Potassium Dichromate promotes the reaction [Fenitrothion results in increased negative regulation of glutathione peroxidase activity]], in Testis (PMID 30578656)
- Potassium Dichromate promotes the reaction [Fenitrothion results in increased negative regulation of glutathione peroxidase activity], in Testis (PMID 30578656)
- Acetylcysteine inhibits the reaction [Fenitrothion results in increased negative regulation of immunoglobulin production], in Serum (PMID 31173782)
- Fenitrothion results in increased negative regulation of immunoglobulin production, in Serum (PMID 31173782)
- Acetylcysteine inhibits the reaction [Fenitrothion results in increased negative regulation of multicellular organism growth], in Body Regions (PMID 30639957)
- Fenitrothion results in increased negative regulation of multicellular organism growth, in Body Regions (PMID 29292090, 30639957)
- Fenitrothion results in increased negative regulation of organ growth, in Seminal Vesicles (PMID 29292090)
- Fenitrothion promotes the reaction [Potassium Dichromate results in increased negative regulation of phosphatase activity], in Testis (PMID 30578656)
- Fenitrothion results in increased negative regulation of phosphatase activity, in Testis (PMID 30578656)
- Plant Extracts inhibits the reaction [Fenitrothion promotes the reaction [Potassium Dichromate results in increased negative regulation of phosphatase activity]], in Testis (PMID 30578656)
- Plant Extracts inhibits the reaction [Fenitrothion results in increased negative regulation of phosphatase activity], in Testis (PMID 30578656)
- Plant Extracts inhibits the reaction [Potassium Dichromate promotes the reaction [Fenitrothion results in increased negative regulation of phosphatase activity]], in Testis (PMID 30578656)
- Potassium Dichromate promotes the reaction [Fenitrothion results in increased negative regulation of phosphatase activity], in Testis (PMID 30578656)
- Fenitrothion results in increased negative regulation of phospholipase A2 activity, in Epididymis (PMID 29292090)
- Acetylcysteine inhibits the reaction [Fenitrothion results in increased negative regulation of superoxide dismutase activity], in Serum (PMID 31173782)
- Acetylcysteine inhibits the reaction [Fenitrothion results in increased negative regulation of superoxide dismutase activity], in Brain (PMID 30639957)
- Acetylcysteine inhibits the reaction [Fenitrothion results in increased negative regulation of superoxide dismutase activity], in Kidney (PMID 30639957)
- Fenitrothion promotes the reaction [Potassium Dichromate results in increased negative regulation of superoxide dismutase activity], in Testis (PMID 30578656)
- Fenitrothion results in increased negative regulation of superoxide dismutase activity, in Testis (PMID 30578656)
- Fenitrothion results in increased negative regulation of superoxide dismutase activity, in Serum (PMID 31173782)
- Fenitrothion results in increased negative regulation of superoxide dismutase activity, in Brain (PMID 30639957)
- Fenitrothion results in increased negative regulation of superoxide dismutase activity, in Liver (PMID 30639957)
- Fenitrothion results in increased negative regulation of superoxide dismutase activity, in Kidney (PMID 30639957)
- Plant Extracts inhibits the reaction [Fenitrothion promotes the reaction [Potassium Dichromate results in increased negative regulation of superoxide dismutase activity]], in Testis (PMID 30578656)
- Plant Extracts inhibits the reaction [Fenitrothion results in increased negative regulation of superoxide dismutase activity], in Testis (PMID 30578656)
- Plant Extracts inhibits the reaction [Potassium Dichromate promotes the reaction [Fenitrothion results in increased negative regulation of superoxide dismutase activity]], in Testis (PMID 30578656)
- Potassium Dichromate promotes the reaction [Fenitrothion results in increased negative regulation of superoxide dismutase activity], in Testis (PMID 30578656)
- Fenitrothion promotes the reaction [Potassium Dichromate results in increased negative regulation of testosterone secretion], in Serum (PMID 30578656)
- Fenitrothion results in increased negative regulation of testosterone secretion, in Serum (PMID 30578656)
- Plant Extracts inhibits the reaction [Fenitrothion promotes the reaction [Potassium Dichromate results in increased negative regulation of testosterone secretion]], in Testis (PMID 30578656)
- Plant Extracts inhibits the reaction [Fenitrothion results in increased negative regulation of testosterone secretion], in Serum (PMID 30578656)
- Plant Extracts inhibits the reaction [Potassium Dichromate promotes the reaction [Fenitrothion results in increased negative regulation of testosterone secretion]], in Serum (PMID 30578656)
- Potassium Dichromate promotes the reaction [Fenitrothion results in increased negative regulation of testosterone secretion], in Serum (PMID 30578656)
- Fenitrothion promotes the reaction [Potassium Dichromate results in increased negative regulation of transferase activity], in Testis (PMID 30578656)
- Fenitrothion promotes the reaction [[Potassium Dichromate results in increased negative regulation of transferase activity] which results in decreased transaminase activity], in Testis (PMID 30578656)
- Fenitrothion results in increased negative regulation of transferase activity, in Testis (PMID 30578656)
- [Fenitrothion results in increased negative regulation of transferase activity] which results in decreased transaminase activity, in Testis (PMID 30578656)
- Plant Extracts inhibits the reaction [Fenitrothion promotes the reaction [Potassium Dichromate results in increased negative regulation of transferase activity]], in Testis (PMID 30578656)
- Plant Extracts inhibits the reaction [Fenitrothion promotes the reaction [[Potassium Dichromate results in increased negative regulation of transferase activity] which results in decreased transaminase activity]], in Testis (PMID 30578656)
- Plant Extracts inhibits the reaction [Fenitrothion results in increased negative regulation of transferase activity], in Testis (PMID 30578656)
- Plant Extracts inhibits the reaction [[Fenitrothion results in increased negative regulation of transferase activity] which results in decreased transaminase activity], in Testis (PMID 30578656)
- Plant Extracts inhibits the reaction [Potassium Dichromate promotes the reaction [Fenitrothion results in increased negative regulation of transferase activity]], in Testis (PMID 30578656)
- Plant Extracts inhibits the reaction [Potassium Dichromate promotes the reaction [[Fenitrothion results in increased negative regulation of transferase activity] which results in increased transaminase activity]], in Testis (PMID 30578656)
- Potassium Dichromate promotes the reaction [Fenitrothion results in increased negative regulation of transferase activity], in Testis (PMID 30578656)
- Potassium Dichromate promotes the reaction [[Fenitrothion results in increased negative regulation of transferase activity] which results in increased transaminase activity], in Testis (PMID 30578656)
- Fenitrothion affects nitric oxide metabolic process, in Fetus, Kidney (PMID 33393722)
- [Fenitrothion affects nitric oxide metabolic process] which results in increased abundance of Nitric Oxide, in Fetus, Kidney (PMID 33393722)
- Fenitrothion promotes the reaction [[[Vehicle Emissions results in increased abundance of Particulate Matter] which affects nitric oxide metabolic process] which results in increased abundance of Nitric Oxide], in Fetus, Kidney (PMID 33393722)
- Plant Preparations inhibits the reaction [[Fenitrothion affects nitric oxide metabolic process] which results in increased abundance of Nitric Oxide], in Fetus, Kidney (PMID 33393722)
- Plant Preparations inhibits the reaction [Fenitrothion promotes the reaction [[[Vehicle Emissions results in increased abundance of Particulate Matter] which affects nitric oxide metabolic process] which results in increased abundance of Nitric Oxide]], in Fetus, Kidney (PMID 33393722)
- Plant Preparations inhibits the reaction [[Vehicle Emissions results in increased abundance of Particulate Matter] promotes the reaction [[Fenitrothion affects nitric oxide metabolic process] which results in increased abundance of Nitric Oxide]], in Fetus, Kidney (PMID 33393722)
- [Vehicle Emissions results in increased abundance of Particulate Matter] promotes the reaction [[Fenitrothion affects nitric oxide metabolic process] which results in increased abundance of Nitric Oxide], in Fetus, Kidney (PMID 33393722)
- Fenitrothion results in decreased phospholipid catabolic process, in Testis (PMID 29292090)
- Fenitrothion results in decreased phospholipid catabolic process, in Epididymis (PMID 29292090)
- Acetylcysteine inhibits the reaction [Fenitrothion results in increased positive regulation of hippocampal neuron apoptotic process], in CA1 Region, Hippocampal (PMID 31173782)
- Fenitrothion results in increased positive regulation of hippocampal neuron apoptotic process, in CA1 Region, Hippocampal (PMID 31173782)
- [Fenitrothion co-treated with Potassium Dichromate] results in increased positive regulation of hydrogen peroxide biosynthetic process, in Testis (PMID 30578656)
- Fenitrothion results in increased positive regulation of hydrogen peroxide biosynthetic process, in Testis (PMID 30578656)
- Plant Extracts inhibits the reaction [[Fenitrothion co-treated with Potassium Dichromate] results in increased positive regulation of hydrogen peroxide biosynthetic process], in Testis (PMID 30578656)
- Plant Extracts inhibits the reaction [Fenitrothion results in increased positive regulation of hydrogen peroxide biosynthetic process], in Testis (PMID 30578656)
- Fenitrothion results in increased positive regulation of organ growth, in Testis (PMID 29292090)
- Fenitrothion results in increased positive regulation of organ growth, in Epididymis (PMID 29292090)
- Fenitrothion results in decreased positive regulation of testosterone secretion, in Serum (PMID 26264430)
- Quercetin inhibits the reaction [Fenitrothion results in decreased positive regulation of testosterone secretion], in Serum (PMID 26264430)
- Fenitrothion promotes the reaction [Vehicle Emissions results in increased protein oxidation], in Fetus, Myocardium (PMID 32572764)
- Fenitrothion results in increased protein oxidation, in Fetus, Myocardium (PMID 32572764)
- Fenitrothion results in increased protein oxidation, in Fetus, Liver (PMID 33439051)
- Plant Preparations affects the reaction [Fenitrothion promotes the reaction [Vehicle Emissions results in increased protein oxidation]], in Fetus, Myocardium (PMID 32572764)
- Plant Preparations affects the reaction [Fenitrothion results in increased protein oxidation], in Fetus, Myocardium (PMID 32572764)
- Plant Preparations affects the reaction [Vehicle Emissions promotes the reaction [Fenitrothion results in increased protein oxidation]], in Fetus, Myocardium (PMID 32572764)
- Quercetin inhibits the reaction [Fenitrothion results in increased protein oxidation], in Fetus, Liver (PMID 33439051)
- Vehicle Emissions promotes the reaction [Fenitrothion results in increased protein oxidation], in Fetus, Myocardium (PMID 32572764)
- [Fenitrothion results in decreased regulation of phospholipid metabolic process] which results in increased abundance of Phospholipids, in Testis (PMID 29292090)
- Acetylcysteine inhibits the reaction [Fenitrothion results in increased serotonin metabolic process], in Brain (PMID 31173782)
- Acetylcysteine inhibits the reaction [[Fenitrothion results in increased serotonin metabolic process] which results in increased abundance of Serotonin], in Brain (PMID 31173782)
- Fenitrothion affects serotonin metabolic process, in Fetus, Brain (PMID 32034696)
- [Fenitrothion affects serotonin metabolic process] which results in increased abundance of Serotonin, in Fetus, Brain (PMID 32034696)
- Fenitrothion results in increased serotonin metabolic process, in Brain (PMID 31173782)
- [Fenitrothion results in increased serotonin metabolic process] which results in increased abundance of Serotonin, in Brain (PMID 31173782)
- Quercetin inhibits the reaction [[Fenitrothion affects serotonin metabolic process] which results in increased abundance of Serotonin], in Fetus, Brain (PMID 32034696)
- Fenitrothion results in decreased spermatid development, in Spermatozoa (PMID 29292090)
- [Fenitrothion co-treated with Potassium Dichromate] results in decreased spermatogenesis, in Testis (PMID 30578656)
- Fenitrothion results in decreased spermatogenesis, in Testis (PMID 26264430, 30578656)
- Plant Extracts inhibits the reaction [[Fenitrothion co-treated with Potassium Dichromate] results in decreased spermatogenesis], in Testis (PMID 30578656)
- Plant Extracts inhibits the reaction [Fenitrothion results in decreased spermatogenesis], in Testis (PMID 30578656)
- Quercetin inhibits the reaction [Fenitrothion results in decreased spermatogenesis], in Testis (PMID 26264430)
- Curcumin inhibits the reaction [Fenitrothion results in decreased superoxide dismutase activity], in Liver (PMID 34802538)
- Fenitrothion promotes the reaction [[Vehicle Emissions results in increased abundance of Particulate Matter] which results in decreased superoxide dismutase activity], in Fetus, Kidney (PMID 33393722)
- Fenitrothion results in decreased superoxide dismutase activity, in Fetus, Kidney (PMID 33393722)
- Fenitrothion results in decreased superoxide dismutase activity, in Fetus, Liver (PMID 33439051)
- Fenitrothion results in decreased superoxide dismutase activity, in Liver (PMID 34802538)
- Fenitrothion results in decreased superoxide dismutase activity, in Kidney (PMID 34802538)
- Fenitrothion results in increased superoxide dismutase activity, in Fetus, Myocardium (PMID 32572764)
- Fenitrothion results in increased superoxide dismutase activity, in Fetus, Brain (PMID 32034696)
- Fenitrothion results in increased superoxide dismutase activity, in Heart (PMID 34968465)
- Plant Preparations affects the reaction [Fenitrothion results in increased superoxide dismutase activity], in Fetus, Myocardium (PMID 32572764)
- Plant Preparations affects the reaction [Vehicle Emissions promotes the reaction [Fenitrothion results in increased superoxide dismutase activity]], in Fetus, Myocardium (PMID 32572764)
- Plant Preparations inhibits the reaction [Fenitrothion promotes the reaction [[Vehicle Emissions results in increased abundance of Particulate Matter] which results in decreased superoxide dismutase activity]], in Fetus, Kidney (PMID 33393722)
- Plant Preparations inhibits the reaction [Fenitrothion results in decreased superoxide dismutase activity], in Fetus, Kidney (PMID 33393722)
- Plant Preparations inhibits the reaction [[Vehicle Emissions results in increased abundance of Particulate Matter] promotes the reaction [Fenitrothion results in decreased superoxide dismutase activity]], in Fetus, Kidney (PMID 33393722)
- Quercetin inhibits the reaction [Fenitrothion results in decreased superoxide dismutase activity], in Fetus, Liver (PMID 33439051)
- Quercetin inhibits the reaction [Fenitrothion results in increased superoxide dismutase activity], in Fetus, Brain (PMID 32034696)
- Resveratrol inhibits the reaction [Fenitrothion results in increased superoxide dismutase activity], in Heart (PMID 34968465)
- Vehicle Emissions promotes the reaction [Fenitrothion results in increased superoxide dismutase activity], in Fetus, Myocardium (PMID 32572764)
- [Vehicle Emissions results in increased abundance of Particulate Matter] promotes the reaction [Fenitrothion results in decreased superoxide dismutase activity], in Fetus, Kidney (PMID 33393722)
- Fenitrothion results in decreased tear secretion, in Eye (PMID 17582585)
- Acetylcysteine inhibits the reaction [Fenitrothion results in decreased tissue homeostasis], in Tissues (PMID 31173782)
- Fenitrothion results in decreased tissue homeostasis, in Tissues (PMID 31173782)
- Fenitrothion affects triglyceride metabolic process, in Serum (PMID 34968465)
- [Fenitrothion affects triglyceride metabolic process] which results in increased abundance of Triglycerides, in Serum (PMID 34968465)
- Resveratrol inhibits the reaction [[Fenitrothion affects triglyceride metabolic process] which results in increased abundance of Triglycerides], in Serum (PMID 34968465)
- Acetylcysteine inhibits the reaction [Fenitrothion results in decreased urate metabolic process], in Serum (PMID 30639957)
- Acetylcysteine inhibits the reaction [[Fenitrothion results in decreased urate metabolic process] which results in increased abundance of Urea], in Serum (PMID 30639957)
- Fenitrothion results in decreased urate metabolic process, in Serum (PMID 30639957)
- [Fenitrothion results in decreased urate metabolic process] which results in increased abundance of Urea, in Serum (PMID 30639957)
- Curcumin inhibits the reaction [[Fenitrothion affects urea metabolic process] which results in increased abundance of Urea], in Serum (PMID 34802538)
- Fenitrothion affects urea metabolic process, in Serum (PMID 34802538)
- [Fenitrothion affects urea metabolic process] which results in increased abundance of Urea, in Serum (PMID 34802538)
